MNXR148455: (5-glutamyl)-peptide:amino-acid 5-glutamyltransferase

Reaction: an S-substituted L-cysteinylglycine (MNXM726748) + L-glutamate (MNXM741173) = an S-substituted glutathione (MNXM734335) + H2O (WATER)
Not balanced or not checked.
EC numbers: 2.3.2.2 (gamma-glutamyltransferase); 3.4.19.13 (glutathione gamma-glutamate hydrolase)

The same reaction in each source database:
- KEGG R03916 ((5-glutamyl)-peptide:amino-acid 5-glutamyltransferase): R-S-Glutathione + H2O <=> R-S-Cysteinylglycine + L-Glutamate
- MetaCyc RXN-6641: a glutathione-S-conjugate + H2O => an (L-cysteinylglycine)-S-conjugate + L-glutamate
- Rhea 59468: an S-substituted glutathione + H2O = an S-substituted L-cysteinylglycine + L-glutamate
